Functions and Molecular Mechanisms of Deltex Family Ubiquitin E3 Ligases in Development and Disease
Functions and Molecular Mechanisms of Deltex Family Ubiquitin E3 Ligases in Development and Disease. Lidong Wang, et al. Front Cell Dev Biol. 2021;9:706997. PMC8424196, F4

Schematic diagram showing DTX family related signaling pathways and interactions in carcinomas. In the regulation of Notch endocytosis, ubiquitination of PI5P4Kγ, as a substrate of DTX1, promotes the endocytosis and maintaining of Notch on the membrane of TVC, thereby restraining the recycling of Notch to the cell membrane. DTX family proteins, such as DTX1, DTX3L, and DTX4, are primarily involved in the regulation of the Notch signaling pathway and expression of downstream genes to affect tumor growth, and metastasis. In the regulation of tumor growth and metastasis, DTX1 and DTX3L also enhance the phosphorylation of downstream proteins, such as STAT1, AKT, and ERK. In the regulation of apoptosis, ubiquitination of c-FLIP by DTX1 stimulates TRAIL-induced cell death. The combination of P300 and DTX1 inhibits the expression of multiple genes, which is also associated with apoptosis. The expression of caspase-3 and PARP1 is decreased by DTX3L to inhibit apoptosis. In the regulation of tumor immunity, the expression of DTX4 is negatively regulated by PD-L1. NICD, intracellular domain of Notch receptor; PI5P4Kγ, phosphatidylinositol-5-phosphate 4-kinase γ; TVC, tubulovesicular compartment; STAT1, signal transducer and activator of transcription 1; c-FLIP, cellular FADD-like interleukin-1β converting enzyme inhibitory protein; TRAIL, TNF-related apoptosis-inducing ligand; PARP1, poly (ADP-Ribose) polymerase 1; PD-L1, programmed death ligand 1; METTL3, methyltransferase-like 3; ADAM10, a disintegrin and metalloproteinase 10; IFIT-1, interferon (IFN)-induced protein with tetratricopeptide repeats 1; IRF-1, IFN regulatory factor-1; CXCL10, Chemokine (C-X-C motif) ligand (CXCL)10.

Text mining of the figure suggests these Homo sapiens genes: METTL3, DTX1, DTX3L, ADAM10, DTX4, DTX3, RAB4A, CXCL10, PARP1, IRF1
